FruR - Bifidobacteriaceae
Bifidobacteriaceae, RegPrecise 3

Biological process: Fructose utilization
Regulator family: ROK
Regulator type: Transcription factor
Genomes: Bifidobacterium longum NCC2705 (4 genes); Bifidobacterium adolescentis ATCC 15703 (2 genes); Bifidobacterium longum subsp. infantis ATCC 15697 (4 genes); Bifidobacterium bifidum NCIMB 41171 (3 genes); Bifidobacterium dentium Bd1 (4 genes); Bifidobacterium animalis subsp. lactis AD011 (2 genes); Bifidobacterium breve DSM 20213 (4 genes); Bifidobacterium angulatum DSM 20098 (2 genes); Bifidobacterium gallicum DSM 20093 (2 genes)
Most common sites: ATCAATTAACAGCGTTAATATCT, ATCAATTAACGGCGTTAATATAT, ATTAATTAACAGCGTTAATATCT, TTTGATTAACAGTGTTAATATAT, AGTGATTAACATAGTTAATACAT, TGACGTTAACAGCGTTAATATAT

Regulated gene orthologs, most conserved first:
- fruK (Fructokinase (EC 2.7.1.4)): 9 of 9 genomes (BL1339, BAD_1096, Blon_0877, BbifN4_010100002364, BDP_1534, BLA_0756, BIFBRE_01710, BIFANG_01660, BIFGAL_01109)
- fruR (Transcriptional regulator of fructose utilization, ROK family): 8 of 9 genomes (BL1340, BAD_1095, Blon_0878, BbifN4_010100002369, BDP_1533, BLA_0755, BIFBRE_01709, BIFANG_01659)
- PF06824 (Six-hairpin glycosidases superfamily protein): 3 of 9 genomes (BL1338, Blon_0876, BDP_1535)
- PF07221 (N-acylglucosamine 2-epimerase family protein): 3 of 9 genomes (BL1337, Blon_0875, BDP_1538)
- fruP (Predicted fructose transporter): 3 of 9 genomes (BbifN4_010100002359, BIFBRE_01711, BIFGAL_01110)
